PSKH2 (Homo sapiens): relations recorded in Comparative Toxicogenomics Database

PSKH2 is affected by aflatoxin B1 [PMID 27153756]; benzo[a]pyrene [PMID 27901495]; triclosan [PMID 30510588].